A lipid-related gene of Danio rerio (LIPID MAPS Proteome Database).

GO function: lysophospholipase activity (IDA); metal ion binding (IEA); nucleic acid binding (IEA); phosphoric diester hydrolase activity (IDA); polysaccharide binding (IEA); scavenger receptor activity (IEA)
GO process: cilium assembly (IMP); determination of heart left/right asymmetry (IMP); determination of left/right symmetry (IMP); immune response (IEA); oligodendrocyte differentiation (IMP); regulation of angiogenesis (IMP); regulation of calcium-mediated signaling (IMP); Kupffer's vesicle development (IMP)
Domains: Alkaline phosphatase-like, alpha/beta/alpha; Alkaline-phosphatase-like, core domain; DNA/RNA_non-sp_Endonuclease; Ectonucleotide pyrophosphatase/phosphodiesterase family; Extracellular_endonuc_su_A; Somatomedin B domain; Somatomedin_B_chordata; Type I phosphodiesterase/nucleotide pyrophosphatase/phosphate transferase

Name of this entry: enpp2, ectonucleotide pyrophosphatase/phosphodiesterase 2 (Danio rerio).